Text mining of the figure suggests these Homo sapiens genes: GRIN2D, GRIN3A, GRIN2B, SLC1A3, GRIN3B, GRIN2C, GRM4, GRM7, SLC1A2, GRIN1, GRIN2A

Caption: Putative mechanisms underlying the protection of dopaminergic substantia nigra pars compacta (SNc) neurones following group III metabotropic glutamate (mGlu) receptor activation. Activation of group III mGlu receptors located at three different sites in the glutamatergic subthalamonigral synapse may underlie the protection of dopaminergic SNc neurones. (i) Activation of pre-synaptic mGlu4 or mGlu7 receptors will restrict the pre-synaptic Ca2+ entry required for glutamate release leading in turn to reduced synaptic glutamate levels and reduced stimulation of post-synaptic NMDA receptors. The resultant reduction in Ca2+ entry into SNc neurones is proposed to reduce excitotoxic damage. (ii) Activation of glial mGlu4, 7 or 8 receptors may lead, via activation of MAP kinase or elevation of the antioxidant reduced glutathione (GSH) levels, to increased glutamate uptake via GLT-1 or GLAST glutamate transporters, further reducing synaptic glutamate levels. Activation of glial receptors may also reduce the production of inflammatory mediators, such as chemokines, that in turn will reduce the inflammatory stress upon SNc neurones. (iii) Activation of mGlu4 or mGlu8 receptors on SNc neurones directly may lead to increased microtubule stabilization through a MAP kinase-dependent pathway. One or more of these events may contribute to the overall neuroprotective effects of group III mGlu receptor activation. G, glutamate; MAP kinase, mitogen-activated protein kinase.
Paper: Therapeutic potential of targeting group III metabotropic glutamate receptors in the treatment of Parkinson's disease. Susan Duty. Br J Pharmacol. 2010 Sep;161(2):271-287. PMC2989582, F2
Pathway figure: Putative mechanisms underlying the protection of dopaminergic substantia nigra pars compacta (SNc) neurones following group III metabotropic glutamate (mGlu) receptor activation
